Text mining of the figure suggests these Homo sapiens genes: SAE1, RAD21, SMAD2, SMAD3, SMAD4, SKP2, MALL, PI3, BUB1, BUB3, PCNA, CDK1, CDK2, E2F1

Caption: Cell Cycle Pathway: Differentially expressed genes involved in the cell cycle are shown in pink. Genes are ranked among the top 400 genes according to at least one of the statistical approaches used (IV1, IV2, SAM1 and/or SAM2), based on analyses of all five tissues together.
Paper: Asymmetric microarray data produces gene lists highly predictive of research literature on multiple cancer types. Noor B Dawany, et al. BMC Bioinformatics. 2010;11:483-483. PMC2949900, F4
Pathway figure: Cell Cycle Pathway: Differentially expressed genes involved in the cell cycle are shown in pink
